Possible Homo sapiens genes, matched automatically to the figure's text: AKT1, GFPT1, TSC2, MTOR, RPS6, EIF4EBP1

Caption: Schematic diagram of the glutamine:fructose-6-phosphate amidotransferase 1 (GFPT1)–mediated MTOR signaling pathway affected by glucose and fructose in porcine trophectoderm cells. Available evidence from our study indicates that fructose and glucose are metabolized via GFPT1 in the hexosamine biosysthesis pathway and activate mTOR-RPS6K and mTOR-EIF4EBP1 signal transduction cascades for porcine trophoblast cell proliferation and mRNA translation, as well as synthesis of glycosaminoglycans such as hyaluronic acid. Fru, fructose; Glc, glucose; GLUT, glucose/fructose transporter; Glc-6P, glucose-6-phosphate; Fru-1P, fructose-1-phosphate; Fru-6P; GlcN-6P, N-acetylglucosamine-6-phosphate; UDP-GlcNAC, UDP-N-acetylglucosamine; GFPT1, glutamine-fructose-6-phosphate transaminase 1; TSC2, tuberous sclerosis 2; mTOR, mechanistic target of rapamycin; RPS6K, ribosomal protein S6K; RPS6, ribosomal protein S6; EIF4EBP1, eukaryotic translation initiation factor 4E-binding protein 1; AKT1, protooncogenic protein kinase Akt; MAPK/ERK, mitogen-activated protein kinase/extracellular signal-regulated kinase.
Paper: Select nutrients, progesterone, and interferon tau affect conceptus metabolism and development. Fuller W Bazer, et al. Ann N Y Acad Sci. 2012 Oct;1271(1):88-96. PMC3485747, F1
Pathway figure: Glutamine:fructose-6-phosphate amidotransferase 1 (GFPT1)–mediated MTOR signaling pathway affected by glucose and fructose in porcine trophectoderm cells
